Ligand: DAU 6285
Type: synthetic organic

Targets:
- 5-HT4 receptor [Htr4] (antagonist; pKi 7.3; mouse; PMID 8946946)
- 5-HT4 receptor [HTR4] (antagonist; pKi 8.0; human; PMID 9351641)